Organism: Mus musculus

Receptors in cell-cell communication lists:
Cd226 (CD226 antigen): listed by Baccin 2020, CellChatDB v2, ConnectomeDB2025, NicheNet v1, OmniPath ligrecextra; NECTIN signalling; cell-cell contact; KEGG: mmu04514; inferred from the human pair; stimulation; membrane ligand; curators' verdict: correct; PMID 15039383, 15607800, 30888046, 12913096, 21982860, 27192565, 15536144
Tigit (T-cell immunoreceptor with Ig and ITIM domains): listed by CellChatDB v2, ConnectomeDB2025, NicheNet v1; NECTIN signalling; cell-cell contact; KEGG: mmu04514; inferred from the human pair; PMID 19815499, 28515320, 37542773
Nectin3 (Nectin-3): listed by Baccin 2020, NicheNet v1; membrane ligand; curators' verdict: correct; PMID 17823505
A0A0B4J1G6: listed by OmniPath ligrecextra; PMID 27978489, 28515320, 21982860, 19815499, 27192565
[this ligand] (Nectin-2): listed by Baccin 2020; membrane ligand; curators' verdict: correct; PMID 17823505
Nectin4 (Nectin-4): listed by NicheNet v1; predicted
Pvrig: listed by ConnectomeDB2025; PMID 26755705, 30659054, 33147937
Tnfrsf12a (Tumor necrosis factor receptor superfamily member 12A): listed by NicheNet v1; predicted

Ligand: Nectin2
Protein name: Nectin-2